SRA1, steroid receptor RNA activator 1 (Homo sapiens)
=====================================================

Lipid-related gene in the LIPID MAPS Proteome Database (LMP003630). Gene ID 10011. UniProt Q9HD15.

Synonyms: SRA; SRAP; STRAA1; pp7684
Map Location: 5q31.3
Summary: Both long non-coding and protein-coding RNAs are transcribed from this gene, and they represent alternatively spliced transcript variants. This gene was initially defined as a non-coding RNA, which is a coactivator for several nuclear receptors (NRs) and is associated with breast cancer. It has now been found that this gene is involved in the regulation of many NR and non-NR activities, including metabolism, adipogenesis and chromatin organization. The long non-coding RNA transcripts interact with a variety of proteins, including the protein encoded by this gene. The encoded protein acts as a transcriptional repressor by binding to the non-coding RNA. [provided by RefSeq, Mar 2012]
Function: Functional RNA which acts as a transcriptional coactivator that selectively enhances steroid receptor-mediated transactivation ligand-independently through a mechanism involving the modulating N-terminal domain (AF-1) of steroid receptors. Also mediates transcriptional coactivation of steroid receptors ligand- dependently through the steroid-binding domain (AF-2). Enhances cellular proliferation and differentiation and promotes apoptosis in vivo. May play a role in tumorigenesis. {ECO
Similarity: Belongs to the SRA1 family.
Subcellular Location: Nucleus . Cytoplasm .
Subunit: SRA1 RNA exists in a ribonucleoprotein complex containing NCOA1. The RNA also forms a complex with PUS1 and RARG in the nucleus. Interacts with AR. {ECO
Tissue Specificity: Highly expressed in liver and skeletal muscle and to a lesser extent in brain. Also expressed in both normal and tumorigenic breast epithelial cell lines. Significantly up- regulated in human tumors of the breast, ovary, and uterus. {ECO
GO function: DNA binding (IEA); ligand-dependent nuclear receptor transcription coactivator activity (IBA); thyroid hormone receptor activator activity (IEA); transcription coactivator activity (IDA)
GO process: apoptotic process (IEA); cell differentiation (IDA); cell proliferation (IDA); positive regulation of receptor activity (IBA); positive regulation of transcription from RNA polymerase II promoter (IEA); regulation of apoptotic process (IDA); transcription, DNA-templated (IEA)
GO component: cell leading edge (IEA); cytoplasm (IDA); intercellular bridge (IDA); microtubule cytoskeleton (IDA); nucleus (IDA); plasma membrane (IDA); ribonucleoprotein complex (IPI); transcription factor complex (IEA)
Domains: Steroid receptor RNA activator-protein/coat protein complex II, Sec31